Organism: Homo sapiens

Regulation collected from pathway and interaction resources:
FOXP3 (Forkhead box protein P3) regulates transcription of [this gene product] [HTRIdb; PMID 20554955]
hsa-miR-574-3p targets the mRNA of [this gene product] [ncRDeathDB; PMID 22179486]
Binding partners, no direction known: CCM2 [HINT, HuRI, IntAct; PMID 33961781, 32296183]; [this gene product] [HINT, HuRI; PMID 34264272]

Intercellular roles and location: intracellular, transmembrane

Target: TLNRD1
Identifier: Q9H1K6
Protein name: Talin rod domain-containing protein 1